SIGLEC14: pathway-derived functional interactions
Reactome functional interaction network. Organism: Homo sapiens.

- SIGLEC14 is functionally linked, without direction, to [same complex, shared input] TYROBP.